A KEGG ortholog group

## Functional classification
  KEGG Orthology (KO) > Brite Hierarchies > Protein families: genetic information processing > Chromosome and associated proteins
  Chromosome and associated proteins > Eukaryotic type > Chromatin remodeling factors > Other chromatin remodeling factors

The ortholog described above: high mobility group protein D/Z
KEGG ortholog K26796
Symbol: HmgD_Z

## Genes in model organisms
  Drosophila melanogaster (fruit fly): HmgZ, HmgD

## References
  Wagner CR et al. A high-mobility-group protein and its cDNAs from Drosophila melanogaster. Mol Cell Biol 12:1915-23 (1992) PMID:1373803
  Ragab A et al. High mobility group proteins HMGD and HMGZ interact genetically with the Brahma chromatin remodeling complex in Drosophila. Genetics 172:1069-78 (2006) doi:10.1534/genetics.105.049957
